A KEGG module

Reaction steps:
(1) Gibberellin A12 => Gibberellin A15 open lactone. Gibberellin A12 + 2-Oxoglutarate + Oxygen <=> Gibberellin A15 open lactone + Succinate + CO2 (R06322, EC 1.14.11.12); catalysed by gibberellin-44 dioxygenase (GA20ox, K05282). Genes: Arabidopsis GA20OX5, GA20OX4, GA20OX1, GA20OX3, GA20OX2.
(2) Gibberellin A15 open lactone => Gibberellin A24. Gibberellin A15 open lactone + 2-Oxoglutarate + Oxygen <=> Gibberellin A24 + Succinate + CO2 + H2O (R06323, EC 1.14.11.12); catalysed by gibberellin-44 dioxygenase (GA20ox, K05282). Genes: Arabidopsis GA20OX5, GA20OX4, GA20OX1, GA20OX3, GA20OX2.
(3) Gibberellin A24 => Gibberellin A9. Gibberellin A24 <=> Gibberellin A9 + CO2 (R06326, EC 1.14.11.12); catalysed by gibberellin-44 dioxygenase (GA20ox, K05282). Genes: Arabidopsis GA20OX5, GA20OX4, GA20OX1, GA20OX3, GA20OX2.
(4) Gibberellin A9 => Gibberellin A4. Gibberellin A9 + 2-Oxoglutarate + Oxygen <=> Gibberellin A4 + Succinate + CO2 (R06336, EC 1.14.11.15); catalysed by gibberellin 3beta-dioxygenase (GA3ox, K04124). Genes: Arabidopsis GA3OX1, GA3OX4, GA3OX2, GA3OX3.
(5) New starting compound: Gibberellin A53 => Gibberellin A44 diacid. Gibberellin A53 + 2-Oxoglutarate + Oxygen <=> Gibberellin A44 diacid + Succinate + CO2 (R05097, EC 1.14.11.12); catalysed by gibberellin-44 dioxygenase (GA20ox, K05282). Genes: Arabidopsis GA20OX5, GA20OX4, GA20OX1, GA20OX3, GA20OX2.
(6) Gibberellin A44 diacid => Gibberellin A19. Gibberellin A44 diacid + 2-Oxoglutarate + Oxygen <=> Gibberellin A19 + Succinate + CO2 + H2O (R03806, EC 1.14.11.12); catalysed by gibberellin-44 dioxygenase (GA20ox, K05282). Genes: Arabidopsis GA20OX5, GA20OX4, GA20OX1, GA20OX3, GA20OX2.
(7) Gibberellin A19 => Gibberellin A20. Gibberellin A19 + 2 2-Oxoglutarate + 2 Oxygen <=> Gibberellin A20 + 3 CO2 + 2 Succinate + H2O (R03807, EC 1.14.11.12); catalysed by gibberellin-44 dioxygenase (GA20ox, K05282). Genes: Arabidopsis GA20OX5, GA20OX4, GA20OX1, GA20OX3, GA20OX2.
(8) Gibberellin A20 => Gibberellin A1. Gibberellin A20 + 2-Oxoglutarate + Oxygen <=> Gibberellin A1 + Succinate + CO2 (R03009, EC 1.14.11.15); catalysed by gibberellin 3beta-dioxygenase (GA3ox, K04124). Genes: Arabidopsis GA3OX1, GA3OX4, GA3OX2, GA3OX3.

Required orthologs, block by block:
(1) gibberellin-44 dioxygenase (GA20ox, K05282)
(2) gibberellin 3beta-dioxygenase (GA3ox, K04124)

Logical definition:
K05282 K04124

Organisms with the complete set:
* 164 genomes: Plants 164
* Including Arabidopsis thaliana (thale cress)

This module is Gibberellin A4/A1 biosynthesis, plants, GA12/GA53 => GA4/GA1.
KEGG module M00928
Class: Pathway modules > Biosynthesis of terpenoids and polyketides > Terpenoid biosynthesis

Pathways:
* Diterpenoid biosynthesis (map00904)
* Metabolic pathways (map01100)
* Biosynthesis of secondary metabolites (map01110)

References:
* Magome H et al. CYP714B1 and CYP714B2 encode gibberellin 13-oxidases that reduce gibberellin activity in rice. Proc Natl Acad Sci U S A 110:1947-52 (2013) doi:10.1073/pnas.1215788110
